A KEGG ortholog group

Reactions catalysed
- 3',5'-Cyclic diGMP + H2O <=> 5'-Phosphoguanylyl(3'->5')guanosine (R08991)

Functional classification
- KEGG Orthology (KO) > Not Included in Pathway or Brite > Unclassified: metabolism > Enzymes with EC numbers
- Enzymes > 3. Hydrolases > 3.1  Acting on ester bonds > 3.1.4  Phosphoric-diester hydrolases > 3.1.4.52  cyclic-guanylate-specific phosphodiesterase

The ortholog described above: c-di-GMP-specific phosphodiesterase
KEGG ortholog K13243
Symbol: dos, pdeO
EC: 3.1.4.52

Genes in model organisms
- Escherichia coli K-12 MG1655: dosP

Cross-references
- COG: COG2199 COG2200 COG2202
- GO: 0071111

References
- Schmidt AJ et al. The ubiquitous protein domain EAL is a cyclic diguanylate-specific phosphodiesterase: enzymatically active and inactive EAL domains. J Bacteriol 187:4774-81 (2005) doi:10.1128/JB.187.14.4774-4781.2005
